RHEA:19509: pteridine reductase

Enzyme classification: EC 1.5.1.33, pteridine reductase
Equation: (6R)-L-erythro-5,6,7,8-tetrahydrobiopterin + 2 NADP(+) = L-erythro-biopterin + 2 NADPH + 2 H(+)
Participants:
- (6R)-L-erythro-5,6,7,8-tetrahydrobiopterin [sapropterin]: CHEBI:59560; formula C9H15N5O3, charge 0; SMILES C[C@H](O)[C@H](O)[C@H]1CNc2nc(N)[nH]c(=O)c2N1
- 2 x NADP(+) [NADP(3−)]: CHEBI:58349; formula C21H25N7O17P3, charge -3; SMILES NC(=O)c1ccc[n+]([C@@H]2O[C@H](COP(=O)([O-])OP(=O)([O-])OC[C@H]3O[C@@H](n4cnc5c(N)ncnc54)[C@H](OP(=O)([O-])[O-])[C@@H]3O)[C@@H](O)[C@H]2O)c1
- L-erythro-biopterin: CHEBI:63931; formula C9H11N5O3, charge 0; SMILES C[C@H](O)[C@H](O)c1cnc2nc(N)[nH]c(=O)c2n1
- 2 x NADPH [NADPH(4−)]: CHEBI:57783; formula C21H26N7O17P3, charge -4; SMILES NC(=O)C1=CN([C@@H]2O[C@H](COP(=O)([O-])OP(=O)([O-])OC[C@H]3O[C@@H](n4cnc5c(N)ncnc54)[C@H](OP(=O)([O-])[O-])[C@@H]3O)[C@@H](O)[C@H]2O)C=CC1
- 2 x H(+) [hydron]: CHEBI:15378; formula H, charge 1; SMILES [H+]
Reaction SMILES (left to right): [H][C@]1([C@@H](O)[C@H](C)O)CNC2=C(N1)C(=O)N/C(N)=N\2.NC(=O)C1=CC=C[N+]([C@@H]2O[C@H](COP(=O)([O-])OP(=O)([O-])OC[C@H]3O[C@@H](N4C=NC5=C4N=CN=C5N)[C@H](OP(=O)([O-])[O-])[C@@H]3O)[C@@H](O)[C@H]2O)=C1.NC(=O)C1=CC=C[N+]([C@@H]2O[C@H](COP(=O)([O-])OP(=O)([O-])OC[C@H]3O[C@@H](N4C=NC5=C4N=CN=C5N)[C@H](OP(=O)([O-])[O-])[C@@H]3O)[C@@H](O)[C@H]2O)=C1>>C[C@H](O)[C@H](O)C1=NC2=C(N=C1)N=C(N)NC2=O.NC(=O)C1=CN([C@@H]2O[C@H](COP(=O)([O-])OP(=O)([O-])OC[C@H]3O[C@@H](N4C=NC5=C4N=CN=C5N)[C@H](OP(=O)([O-])[O-])[C@@H]3O)[C@@H](O)[C@H]2O)C=CC1.NC(=O)C1=CN([C@@H]2O[C@H](COP(=O)([O-])OP(=O)([O-])OC[C@H]3O[C@@H](N4C=NC5=C4N=CN=C5N)[C@H](OP(=O)([O-])[O-])[C@@H]3O)[C@@H](O)[C@H]2O)C=CC1.[H+].[H+]
Status: approved, chemically balanced.
Gene Ontology function: GO:0047040 pteridine reductase activity
Cross-references: M-CSA M0237; MetaCyc 1.1.1.253-RXN; KEGG R01812

Enzymes curated in Swiss-Prot (2 proteins, 2 organisms):
- Leishmania major: PTR1, Pteridine reductase 1 (Q01782)
- Leishmania tarentolae (Sauroleishmania tarentolae): PTR1, Pteridine reductase 1 (P42556)

Literature: PMID:9521731, PMID:11373620, PMID:16055151, PMID:15555938
